Malondialdehyde (part 3 of 8)
Mus musculus, Comparative Toxicogenomics Database, MeSH D008315

- allicin inhibits the reaction [[Acetaminophen affects lipid catabolic process] which results in increased abundance of Malondialdehyde], in Liver (PMID 32040233)
- allyl sulfide inhibits the reaction [[Valproic Acid affects lipid catabolic process] which results in increased abundance of Malondialdehyde], in Liver (PMID 33007364)
- [alpha-Tocopherol co-treated with Nimodipine] inhibits the reaction [[Dibutyl Phthalate results in increased lipid catabolic process] which results in increased abundance of Malondialdehyde], in Hippocampus (PMID 30776390)
- alpha-Tocopherol inhibits the reaction [[Dibutyl Phthalate results in increased lipid catabolic process] which results in increased abundance of Malondialdehyde], in Hippocampus (PMID 30776390)
- [Aluminum Chloride affects lipid catabolic process] which results in increased abundance of Malondialdehyde, in Hippocampus (PMID 34774662)
- [Aluminum Chloride affects lipid catabolic process] which results in increased abundance of Malondialdehyde, in Cerebral Cortex (PMID 34774662)
- [[Aluminum Chloride results in increased abundance of Aluminum] which affects lipid catabolic process] which results in increased abundance of Malondialdehyde, in Femur (PMID 34547296)
- AM 251 inhibits the reaction [[Dietary Fats affects lipid catabolic process] which results in increased abundance of Malondialdehyde], in Liver (PMID 26847930)
- [[amlexanox co-treated with Acetaminophen] affects lipid catabolic process] which affects the abundance of Malondialdehyde, in Hepatocytes, Cells, Cultured (PMID 31697998)
- amlexanox inhibits the reaction [[Acetaminophen results in increased lipid catabolic process] which results in increased abundance of Malondialdehyde], in Liver (PMID 31697998)
- amlexanox inhibits the reaction [[Palmitic Acid affects lipid catabolic process] which results in increased abundance of Malondialdehyde], in Hepatocytes, Cells, Cultured (PMID 32905826)
- anemoside B4 inhibits the reaction [[Cisplatin affects lipid catabolic process] which results in decreased abundance of Malondialdehyde], in Kidney (PMID 32991863)
- [APC protein affects lipid catabolic process] which affects the abundance of Malondialdehyde, in Intestines (PMID 15063141)
- APOE protein affects the reaction [[Methylmercury Compounds affects lipid catabolic process] which results in increased abundance of Malondialdehyde], in Serum (PMID 34670124)
- [[APOE protein affects the susceptibility to Dietary Fats] which affects lipid catabolic process] which affects the abundance of Malondialdehyde, in Liver (PMID 32976958)
- [Arsenic Trioxide affects lipid catabolic process] which results in increased abundance of Malondialdehyde, in Liver (PMID 31149761, 31473893)
- [Arsenic Trioxide affects lipid catabolic process] which results in increased abundance of Malondialdehyde, in Spermatogonia, Cell Line, Transformed (PMID 31846860)
- [Arsenic Trioxide affects lipid catabolic process] which results in increased abundance of Malondialdehyde, in Serum (PMID 33603344)
- [[Arsenic Trioxide co-treated with Cisplatin] affects lipid catabolic process] which results in increased abundance of Malondialdehyde, in Liver (PMID 31149761)
- Ascorbic Acid inhibits the reaction [[Dexamethasone affects lipid catabolic process] which results in increased abundance of Malondialdehyde], in Serum (PMID 30526067)
- Ascorbic Acid inhibits the reaction [[Diquat affects lipid catabolic process] which results in increased abundance of Malondialdehyde], in Serum (PMID 33475796)
- Ascorbic Acid inhibits the reaction [[Diquat affects lipid catabolic process] which results in increased abundance of Malondialdehyde], in Jejunum (PMID 33475796)
- Ascorbic Acid inhibits the reaction [[glycidamide affects lipid catabolic process] which results in increased abundance of Malondialdehyde], in Sertoli Cells, Cell Line (PMID 32632975)
- Ashwagandha inhibits the reaction [[bisphenol A results in increased lipid catabolic process] which results in increased abundance of Malondialdehyde], in Hippocampus (PMID 31064381)
- asiatic acid inhibits the reaction [[Sodium Glutamate results in increased lipid catabolic process] which results in increased abundance of Malondialdehyde], in Brain (PMID 22447225)
- [Aspartame affects lipid catabolic process] which results in increased abundance of Malondialdehyde, in Spermatozoa (PMID 32951320)
- [Aspartame affects lipid catabolic process] which results in increased abundance of Malondialdehyde, in Testis (PMID 32951320)
- asperuloside inhibits the reaction [[Dextran Sulfate affects lipid catabolic process] which results in increased abundance of Malondialdehyde], in Colon (PMID 33974900)
- asperuloside inhibits the reaction [[lipopolysaccharide, E coli O55-B5 affects lipid catabolic process] which results in increased abundance of Malondialdehyde], in RAW 264.7 Cells (PMID 33974900)
- astragalin inhibits the reaction [[[Galactose co-treated with Aluminum Chloride] affects lipid catabolic process] which results in increased abundance of Malondialdehyde], in Serum (PMID 35537655)
- astragalin inhibits the reaction [[[Galactose co-treated with Aluminum Chloride] affects lipid catabolic process] which results in increased abundance of Malondialdehyde], in Brain (PMID 35537655)
- astragalin inhibits the reaction [[[Galactose co-treated with Aluminum Chloride] affects lipid catabolic process] which results in increased abundance of Malondialdehyde], in Liver (PMID 35537655)
- Atorvastatin inhibits the reaction [[[APOE protein affects the susceptibility to Dietary Fats] which affects lipid catabolic process] which affects the abundance of Malondialdehyde], in Liver (PMID 32976958)
- [Atrazine affects lipid catabolic process] which results in increased abundance of Malondialdehyde, in Kidney (PMID 30360616)
- [Benzo(a)pyrene affects lipid catabolic process] which results in increased abundance of Malondialdehyde, in Tissues (PMID 32061149)
- [Benzo(a)pyrene affects lipid catabolic process] which results in increased abundance of Malondialdehyde, in Lung (PMID 29019276)
- [Benzo(a)pyrene results in increased lipid catabolic process] which results in increased abundance of Malondialdehyde (PMID 31702096)
- [[Bicuculline co-treated with Ethanol] results in increased lipid catabolic process] which results in increased abundance of Malondialdehyde, in Hepatocytes (PMID 29044621)
- [bifenthrin affects lipid catabolic process] which results in increased abundance of Malondialdehyde, in Testis (PMID 32408700)
- bis(2-guanidinoethyl)disulfide inhibits the reaction [[APC protein affects lipid catabolic process] which affects the abundance of Malondialdehyde], in Intestines (PMID 15063141)
- bisphenol A promotes the reaction [[Dietary Fats affects lipid catabolic process] which results in increased abundance of Malondialdehyde], in Liver (PMID 33265944)
- [bisphenol A results in increased lipid catabolic process] which results in increased abundance of Malondialdehyde, in Macrophages, Cell Line, Intracellular Space (PMID 31453682)
- [bisphenol A results in increased lipid catabolic process] which results in increased abundance of Malondialdehyde, in Serum (PMID 31387175)
- [bisphenol A results in increased lipid catabolic process] which results in increased abundance of Malondialdehyde, in Colon (PMID 31387175)
- [bisphenol A results in increased lipid catabolic process] which results in increased abundance of Malondialdehyde, in Liver (PMID 31387175)
- [bisphenol A results in increased lipid catabolic process] which results in increased abundance of Malondialdehyde, in Hippocampus (PMID 31064381)
- [bisphenol F results in increased lipid catabolic process] which results in increased abundance of Malondialdehyde, in Macrophages, Cell Line, Intracellular Space (PMID 31453682)
- [Bleomycin affects lipid catabolic process] which results in increased abundance of Malondialdehyde, in Lung (PMID 28850077)
- [Busulfan affects lipid catabolic process] which results in increased abundance of Malondialdehyde, in Testis (PMID 32416107)
- [[Cadmium Chloride results in increased abundance of Cadmium] which affects lipid catabolic process] which results in increased abundance of Malondialdehyde, in Hippocampus (PMID 32735850)
- [Cannabidiol affects lipid catabolic process] which results in increased abundance of Malondialdehyde, in Spermatozoa (PMID 34774840)
- Carbidopa inhibits the reaction [[Cisplatin affects lipid catabolic process] which results in increased abundance of Malondialdehyde], in Kidney (PMID 34560070)
- carbidopa, levodopa drug combination inhibits the reaction [[Rotenone affects lipid catabolic process] which results in increased abundance of Malondialdehyde], in Brain (PMID 31820278)
- [Carbon Tetrachloride affects lipid catabolic process] which results in increased abundance of Malondialdehyde, in Liver (PMID 32956689, 35411647)
- [Carbon Tetrachloride affects lipid catabolic process] which results in increased abundance of Malondialdehyde, in Kidney (PMID 34029542)
- Carnitine inhibits the reaction [[Acrylamide affects lipid catabolic process] which results in increased abundance of Malondialdehyde], in Thymus Gland (PMID 29168405)
- Carnitine inhibits the reaction [[Acrylamide affects lipid catabolic process] which results in increased abundance of Malondialdehyde], in Spleen (PMID 29168405)
- Carticaine inhibits the reaction [[Lipopolysaccharides affects lipid catabolic process] which results in increased abundance of Malondialdehyde], in Kidney (PMID 32687258)
- carvacrol inhibits the reaction [[Benzo(a)pyrene affects lipid catabolic process] which results in increased abundance of Malondialdehyde], in Lung (PMID 29019276)
- [Ceruletide affects lipid catabolic process] which results in increased abundance of Malondialdehyde, in Pancreas (PMID 33166053)
- Chloroquine inhibits the reaction [[Cisplatin affects lipid catabolic process] which results in increased abundance of Malondialdehyde], in Organ of Corti, Hair Cells, Auditory, Outer, Cell Line, Intracellular Space (PMID 34302894)
- [Chlorpyrifos affects lipid catabolic process] which results in increased abundance of Malondialdehyde, in Liver (PMID 32955216)
- [Chlorpyrifos affects lipid catabolic process] which results in increased abundance of Malondialdehyde, in B-Lymphocytes (PMID 32120800)
- Cholecalciferol inhibits the reaction [[Dextran Sulfate affects lipid catabolic process] which results in increased abundance of Malondialdehyde], in Colon (PMID 33974900)
- chrysin inhibits the reaction [[Aluminum Chloride affects lipid catabolic process] which results in increased abundance of Malondialdehyde], in Cerebral Cortex (PMID 34774662)
- chrysin inhibits the reaction [[Aluminum Chloride affects lipid catabolic process] which results in increased abundance of Malondialdehyde], in Hippocampus (PMID 34774662)
- chrysin inhibits the reaction [[[Methionine deficiency co-treated with Choline deficiency] affects lipid catabolic process] which results in increased abundance of Malondialdehyde], in Liver (PMID 32220030)
- cibinetide inhibits the reaction [[Doxorubicin affects lipid catabolic process] which results in increased abundance of Malondialdehyde], in Mesenchymal Stem Cells, Cells, Cultured, Intracellular Space (PMID 32335150)
- [Cisplatin affects lipid catabolic process] which results in decreased abundance of Malondialdehyde, in Kidney (PMID 32991863)
- [Cisplatin affects lipid catabolic process] which results in increased abundance of Malondialdehyde, in Liver (PMID 31149761)
- [Cisplatin affects lipid catabolic process] which results in increased abundance of Malondialdehyde, in Hippocampus (PMID 32567747)
- [Cisplatin affects lipid catabolic process] which results in increased abundance of Malondialdehyde, in Kidney (PMID 34476871, 34560070)
- [Cisplatin affects lipid catabolic process] which results in increased abundance of Malondialdehyde, in Organ of Corti, Hair Cells, Auditory, Outer, Cell Line, Intracellular Space (PMID 34302894)
- [Cisplatin results in increased lipid catabolic process] which results in increased abundance of Malondialdehyde, in Liver (PMID 30550853)
- coenzyme Q10 affects the reaction [[[Hydrogen Peroxide co-treated with TNFSF11 protein] affects lipid catabolic process] which affects the abundance of Malondialdehyde], in RAW 264.7 Cells (PMID 33754447)
- [[coenzyme Q10 co-treated with TNFSF11 protein] affects lipid catabolic process] which affects the abundance of Malondialdehyde, in RAW 264.7 Cells (PMID 33754447)
- [Colistin affects lipid catabolic process] which results in increased abundance of Malondialdehyde, in Kidney (PMID 34560125)
- [[Copper Sulfate results in increased abundance of Copper] which results in increased lipid catabolic process] which results in increased abundance of Malondialdehyde, in Testis, Germ Cells, Cell Line, Transformed, Intracellular Space (PMID 31491480)
- crocin inhibits the reaction [[Paraquat results in increased lipid catabolic process] which results in increased abundance of Malondialdehyde], in Testis (PMID 31911963)
- [Curcumin co-treated with Niacin co-treated with ZM 241385] inhibits the reaction [[Rotenone affects lipid catabolic process] which results in increased abundance of Malondialdehyde], in Brain (PMID 31820278)
- Curcumin inhibits the reaction [[Acrylamide results in increased lipid catabolic process] which results in increased abundance of Malondialdehyde], in Leydig Cells, Cell Line (PMID 31081568)
- Curcumin inhibits the reaction [[[Cadmium Chloride results in increased abundance of Cadmium] which affects lipid catabolic process] which results in increased abundance of Malondialdehyde], in Hippocampus (PMID 32735850)
- Curcumin inhibits the reaction [[Rotenone affects lipid catabolic process] which results in increased abundance of Malondialdehyde], in Brain (PMID 31820278)
- [cyanoginosin LR affects lipid catabolic process] which results in increased abundance of Malondialdehyde, in Liver (PMID 32061150)
- [[cyanoginosin LR co-treated with Kainic Acid] results in increased lipid catabolic process] which affects the abundance of Malondialdehyde, in Hippocampus (PMID 34352349)
- [Cyclophosphamide affects lipid catabolic process] which results in increased abundance of Malondialdehyde, in Thymus Gland (PMID 29168405)
- [Cyclophosphamide affects lipid catabolic process] which results in increased abundance of Malondialdehyde, in Spleen (PMID 29168405)
- [cyclopiazonic acid affects lipid catabolic process] which results in increased abundance of Malondialdehyde, in Testis (PMID 33400354)
- daidzin inhibits the reaction [[Pentylenetetrazole affects lipid catabolic process] which results in increased abundance of Malondialdehyde], in Prefrontal Cortex (PMID 32450180)
- daidzin inhibits the reaction [[Pentylenetetrazole affects lipid catabolic process] which results in increased abundance of Malondialdehyde], in Hippocampus (PMID 32450180)
- daidzin inhibits the reaction [[Pentylenetetrazole affects lipid catabolic process] which results in increased abundance of Malondialdehyde], in Thalamus (PMID 32450180)
- [decabromobiphenyl ether affects lipid catabolic process] which results in increased abundance of Malondialdehyde, in Liver (PMID 33571618)
- [decabromobiphenyl ether affects lipid catabolic process] which results in increased abundance of Malondialdehyde, in Spleen (PMID 33571618)
- [decabromobiphenyl ether affects lipid catabolic process] which results in increased abundance of Malondialdehyde, in Thymus Gland (PMID 33571618)
- [decabromobiphenyl ether affects lipid catabolic process] which results in increased abundance of Malondialdehyde, in Testis (PMID 34936917)
- [decabromobiphenyl ether affects lipid catabolic process] which results in increased abundance of Malondialdehyde, in Spermatocytes, Cell Line, Transformed (PMID 34936917)
- decursin inhibits the reaction [[Tetradecanoylphorbol Acetate results in increased lipid catabolic process] which results in increased abundance of Malondialdehyde], in Ear (PMID 31351099)
- Deferoxamine inhibits the reaction [[Busulfan affects lipid catabolic process] which results in increased abundance of Malondialdehyde], in Testis (PMID 32416107)
- [Dexamethasone affects lipid catabolic process] which results in increased abundance of Malondialdehyde, in Serum (PMID 30526067)
- [Dexamethasone affects lipid catabolic process] which results in increased abundance of Malondialdehyde, in Testis (PMID 30526067)
- Dexamethasone inhibits the reaction [[gelsemine affects lipid catabolic process] which results in increased abundance of Malondialdehyde], in Brain (PMID 34627953)
- Dexamethasone inhibits the reaction [[gelsemine affects lipid catabolic process] which results in increased abundance of Malondialdehyde], in Liver (PMID 34627953)
- Dexamethasone inhibits the reaction [[lipopolysaccharide, Escherichia coli O111 B4 results in increased lipid catabolic process] which results in increased abundance of Malondialdehyde], in Lung (PMID 30924981)
- Dexamethasone inhibits the reaction [[Lipopolysaccharides affects lipid catabolic process] which results in increased abundance of Malondialdehyde], in Kidney (PMID 32687258)
- Dexamethasone inhibits the reaction [[Lipopolysaccharides affects lipid catabolic process] which results in increased abundance of Malondialdehyde], in Lung (PMID 31860763)
- [Dextran Sulfate affects lipid catabolic process] which results in increased abundance of Malondialdehyde, in Colon (PMID 33974900)
- [Dextran Sulfate affects lipid catabolic process] which results in increased abundance of Malondialdehyde, in Testis (PMID 28421826)
- [diacetoxyscirpenol results in increased lipid catabolic process] which results in increased abundance of Malondialdehyde, in Hippocampus, Dentate Gyrus (PMID 31836554)
- Diazepam inhibits the reaction [[Pentylenetetrazole affects lipid catabolic process] which results in increased abundance of Malondialdehyde], in Prefrontal Cortex (PMID 32450180)
- Diazepam inhibits the reaction [[Pentylenetetrazole affects lipid catabolic process] which results in increased abundance of Malondialdehyde], in Hippocampus (PMID 32450180)
- Diazepam inhibits the reaction [[Pentylenetetrazole affects lipid catabolic process] which results in increased abundance of Malondialdehyde], in Thalamus (PMID 32450180)
- [Dibutyl Phthalate results in increased lipid catabolic process] which results in increased abundance of Malondialdehyde, in Hippocampus (PMID 30776390)
- Dichloroacetic Acid inhibits the reaction [[Formaldehyde affects lipid catabolic process] which results in increased abundance of Malondialdehyde], in Hippocampus, Cell Line (PMID 33259821)
- [Diclofenac results in increased lipid catabolic process] which results in increased abundance of Malondialdehyde, in Kidney (PMID 31332906)
- [Dietary Fats affects lipid catabolic process] which results in increased abundance of Malondialdehyde, in Liver (PMID 26847930, 33265944, 33421258)
- [Dietary Fats results in increased lipid catabolic process] which results in increased abundance of Malondialdehyde, in Serum (PMID 31472226)
- [Dietary Fats results in increased lipid catabolic process] which results in increased abundance of Malondialdehyde, in Liver (PMID 31472226)
- [Diethylhexyl Phthalate affects lipid catabolic process] which results in increased abundance of Malondialdehyde, in Liver (PMID 33484791)
- Diethylhexyl Phthalate promotes the reaction [[[Streptozocin co-treated with Dietary Fats] affects lipid catabolic process] which results in increased abundance of Malondialdehyde], in Liver (PMID 33484791)
- [Diethylhexyl Phthalate results in increased lipid catabolic process] which results in increased abundance of Malondialdehyde, in Liver (PMID 31486570)
- [Dimethylformamide results in increased lipid catabolic process] which results in increased abundance of Malondialdehyde, in Liver (PMID 31501917)
- dimethylglycine inhibits the reaction [[lipopolysaccharide, Escherichia coli O111 B4 results in increased lipid catabolic process] which results in increased abundance of Malondialdehyde], in Liver, Mitochondria (PMID 27171376)
- [dimethylglycine results in decreased lipid catabolic process] which results in decreased abundance of Malondialdehyde, in Serum (PMID 27171376)
- [dimethylglycine results in decreased lipid catabolic process] which results in decreased abundance of Malondialdehyde, in Liver (PMID 27171376)
- [dimethylglycine results in decreased lipid catabolic process] which results in decreased abundance of Malondialdehyde, in Liver, Mitochondria (PMID 27171376)
- [dinitrobenzenesulfonic acid affects lipid catabolic process] which results in increased abundance of Malondialdehyde, in Colon (PMID 27625036)
- Diosmin inhibits the reaction [[Benzo(a)pyrene affects lipid catabolic process] which results in increased abundance of Malondialdehyde], in Tissues (PMID 32061149)
- [Diquat affects lipid catabolic process] which results in increased abundance of Malondialdehyde, in Serum (PMID 33475796)
- [Diquat affects lipid catabolic process] which results in increased abundance of Malondialdehyde, in Jejunum (PMID 33475796)
- dorsomorphin inhibits the reaction [amlexanox inhibits the reaction [[Acetaminophen results in increased lipid catabolic process] which results in increased abundance of Malondialdehyde]], in Liver (PMID 31697998)
- [Doxorubicin affects lipid catabolic process] which results in increased abundance of Malondialdehyde, in Mesenchymal Stem Cells, Cells, Cultured, Intracellular Space (PMID 32335150)
- [Dronabinol affects lipid catabolic process] which results in increased abundance of Malondialdehyde, in Retina (PMID 31680560)
- [Endosulfan affects lipid catabolic process] which results in increased abundance of Malondialdehyde, in Testis (PMID 30502743)
- [endosulfan sulfate affects lipid catabolic process] which results in increased abundance of Malondialdehyde, in Testis (PMID 30502743)
- eriodictyol inhibits the reaction [[Lipopolysaccharides affects lipid catabolic process] which results in increased abundance of Malondialdehyde], in Lung (PMID 31860763)
- Estradiol inhibits the reaction [[[Galactose co-treated with Aluminum Chloride] affects lipid catabolic process] which results in increased abundance of Malondialdehyde], in Serum (PMID 35537655)
- Estradiol inhibits the reaction [[[Galactose co-treated with Aluminum Chloride] affects lipid catabolic process] which results in increased abundance of Malondialdehyde], in Brain (PMID 35537655)
- Estradiol inhibits the reaction [[[Galactose co-treated with Aluminum Chloride] affects lipid catabolic process] which results in increased abundance of Malondialdehyde], in Liver (PMID 35537655)
- [Ethanol affects lipid catabolic process] which results in increased abundance of Malondialdehyde, in Liver (PMID 33017621)
- [[Ethanol co-treated with Galactose] affects lipid catabolic process] which results in increased abundance of Malondialdehyde, in Brain (PMID 33516661)
- Ethanol promotes the reaction [[Galactose affects lipid catabolic process] which results in increased abundance of Malondialdehyde], in Serum (PMID 33516661)
- [Ethanol results in increased lipid catabolic process] which results in increased abundance of Malondialdehyde, in Hepatocytes (PMID 29044621)
- fasudil inhibits the reaction [[lipopolysaccharide, Escherichia coli O111 B4 results in increased lipid catabolic process] which results in increased abundance of Malondialdehyde], in Lung (PMID 30924981)
- FeCl tetrakis-2-(triethyleneglycolmonomethylether)pyridylporphyrin inhibits the reaction [[APC protein affects lipid catabolic process] which affects the abundance of Malondialdehyde], in Intestines (PMID 15063141)
- FeCl tetrakis-2-(triethyleneglycolmonomethylether)pyridylporphyrin inhibits the reaction [[Streptozocin results in increased lipid catabolic process] which results in increased abundance of Malondialdehyde], in Pancreas (PMID 12477967)
- ferrostatin-1 inhibits the reaction [[Acrolein affects lipid catabolic process] which results in increased abundance of Malondialdehyde], in Insulin-Secreting Cells, Cell Line (PMID 34813903)
- ferrostatin-1 inhibits the reaction [[Busulfan affects lipid catabolic process] which results in increased abundance of Malondialdehyde], in Testis (PMID 32416107)
- ferrostatin-1 inhibits the reaction [[Cisplatin affects lipid catabolic process] which results in increased abundance of Malondialdehyde], in Organ of Corti, Hair Cells, Auditory, Outer, Cell Line, Intracellular Space (PMID 34302894)
- ferulic acid inhibits the reaction [[Silicon Dioxide affects lipid catabolic process] which results in increased abundance of Malondialdehyde], in Lung (PMID 33428986)
- [Fluorouracil affects lipid catabolic process] which results in increased abundance of Malondialdehyde (PMID 35101590)
- [Fluorouracil affects lipid catabolic process] which results in increased abundance of Malondialdehyde, in Colon, Cell Line, Tumor (PMID 35235860)
- Fluorouracil promotes the reaction [[Valsartan affects lipid catabolic process] which results in increased abundance of Malondialdehyde], in Colon, Cell Line, Tumor (PMID 35235860)
- [Folic Acid affects lipid catabolic process] which results in increased abundance of Malondialdehyde, in Kidney (PMID 33404076, 35191561)
- [[Folic Acid co-treated with Sodium Bicarbonate] affects lipid catabolic process] which results in increased abundance of Malondialdehyde, in Kidney (PMID 25559736)
- [Folic Acid results in increased lipid catabolic process] which results in increased abundance of Malondialdehyde, in Kidney (PMID 31593741)
- [Formaldehyde affects lipid catabolic process] which results in increased abundance of Malondialdehyde, in Hippocampus, Cell Line (PMID 33259821)
- [furan affects lipid catabolic process] which results in increased abundance of Malondialdehyde, in Liver (PMID 34450210)
- [[Galactosamine co-treated with lipopolysaccharide, Escherichia coli O111 B4] affects lipid catabolic process] which results in increased abundance of Malondialdehyde, in Liver (PMID 28125915)
- [Galactose affects lipid catabolic process] which results in increased abundance of Malondialdehyde, in Serum (PMID 33516661)
- [Galactose affects lipid catabolic process] which results in increased abundance of Malondialdehyde, in Brain (PMID 33516661)
- [[Galactose co-treated with Aluminum Chloride] affects lipid catabolic process] which results in increased abundance of Malondialdehyde, in Serum (PMID 35537655)
- [[Galactose co-treated with Aluminum Chloride] affects lipid catabolic process] which results in increased abundance of Malondialdehyde, in Brain (PMID 35537655)
- [[Galactose co-treated with Aluminum Chloride] affects lipid catabolic process] which results in increased abundance of Malondialdehyde, in Liver (PMID 35537655)
- gamma-Aminobutyric Acid inhibits the reaction [[Ethanol results in increased lipid catabolic process] which results in increased abundance of Malondialdehyde], in Hepatocytes (PMID 29044621)
- ganoderic acid A inhibits the reaction [[Carbon Tetrachloride affects lipid catabolic process] which results in increased abundance of Malondialdehyde], in Kidney (PMID 34029542)
- gastrodin inhibits the reaction [[Glutamic Acid affects lipid catabolic process] which results in increased abundance of Malondialdehyde], in Hippocampus, Neurons, Cell Line (PMID 31698019)
- [gelsemine affects lipid catabolic process] which results in increased abundance of Malondialdehyde, in Brain (PMID 34627953)
- [gelsemine affects lipid catabolic process] which results in increased abundance of Malondialdehyde, in Liver (PMID 34627953)
- gingerol inhibits the reaction [[Dextran Sulfate affects lipid catabolic process] which results in increased abundance of Malondialdehyde], in Testis (PMID 28421826)
- ginkgolide B inhibits the reaction [[[APOE protein affects the susceptibility to Dietary Fats] which affects lipid catabolic process] which affects the abundance of Malondialdehyde], in Liver (PMID 32976958)
- [Glucose affects lipid catabolic process] which results in increased abundance of Malondialdehyde, in Podocytes, Cell Line, Transformed (PMID 33270355)
